Pseudotropine (cpd01404) in ModelSEED biochemistry

formula C8H16NO, charge 1, mass 141.0; SMILES C[NH+]1[C@@H]2CC[C@H]1C[C@H](O)C2; InChIKey CYHOMWAPJJPNMW-RNLVFQAGSA-O

Synonyms: (1R,3S,5S)-3-hydroxy-8-methyl-8-azabicyclo[3.2.1]octan-8-ium; (3-exo,8-syn)-3-hydroxy-8-methyl-8-azoniabicyclo[3.2.1]octane

KEGG C02066; MetaCyc PSEUDOTROPINE; ChEBI 57493

Formed in:
- NADPH + H+ + Tropinone <=> NADP + Pseudotropine (rxn04565, EC 1.1.1.236)
Consumed in:
- Pseudotropine <=> Acetylpseudotropine (rxn04567, EC 2.3.1.-)
- Pseudotropine => Calystegin A3 (rxn04568)
- Acetyl-CoA + Pseudotropine <=> CoA + Acetylpseudotropine (rxn14287, EC 2.3.1.186)
- Pseudotropine + Acyl-CoA <=> CoA + O-Acylpseudotropine (rxn14300, EC 2.3.1.186)
- Pseudotropine <=> UNKNOWN (rxn24724)
- Pseudotropine + ACYL-COA <=> CoA + O-acylpseudotropines (rxn25487, EC 2.3.1.186)
- Pseudotropine + an acyl-CoA <=> CoA + O-acylpseudotropine (rxn49689)